Drug: Pirenperone (USAN/INN)
KEGG drug D05495

Properties
- Formula: C23H24FN3O2
- Exact mass: 393.1853
- Mol weight: 393.45

Efficacy
- Tranquilizer

Interactions
- Drug interaction

Class
- Neuropsychiatric agent
- DG03200  Antipsychotic agent
- DG01940  Butyrophenone derivative

Classification
- Drug groups > Neuropsychiatric agent > DG03200  Antipsychotic agent > DG01940  Butyrophenone derivative

Comment
- Butyrophenone derivative

Cross-references
- CAS: 75444-65-4
- PubChem: 47207164
- LigandBox: D05495
- NIKKAJI: J11.309C
